SUC2 (SGD:S000001424)
Organism: Saccharomyces cerevisiae S288C
Type: Gene Ontology causal activity model

Annotated activities:
- SUC2 has beta-fructofuranosidase activity [PMID 2834091]
- SUC2 has inulinase activity [PMID 23104410]
- SUC2 acts in sucrose catabolic process [PMID 2834091]
- SUC2 acts in inulin catabolic process [PMID 23104410]
- SUC2 acts in raffinose catabolic process [PMID 23339519]
- SUC2 acts in fructan catabolic process [PMID 23339519]
Other statements:
- SUC2 (located in cell periphery) [PMID 26928762]
- SUC2 (located in cytoplasm) [PMID 6341817]
- SUC2 (located in extracellular region) [PMID 6341817]
- SUC2 (located in fungal-type vacuole) [PMID 26928762]
- SUC2 (located in mitochondrion) [PMID 16823961]